MNXR171744: reaction in the MetaNetX namespace

Reaction: a fatty acid (MNXM1371144) + a 2-acyl-sn-glycero-3-phosphoglycerol (MNXM743595) = a 1,2-diacyl-sn-glycero-3-phosphoglycerol (MNXM59293) + H2O (WATER)
Not balanced or not checked.

The same reaction in each source database:
- Rhea 62032: a 1,2-diacyl-sn-glycero-3-phosphoglycerol + H2O = a 2-acyl-sn-glycero-3-phosphoglycerol + a fatty acid + H(+)
